Scube1 (MGI:MGI:1890616)
Organism: Mus musculus
Type: Gene Ontology causal activity model

Annotated activities:
- Scube1 acts causally upstream of or within positive regulation of smoothened signaling pathway [direct assay: PMID 25639508]